Equation: 4-hydroxybenzoyl-CoA + H2O = 4-hydroxybenzoate + CoA + H(+)
Left side:
- 4-hydroxybenzoyl-CoA [4-hydroxybenzoyl-CoA(4−)]: CHEBI:57356; formula C28H36N7O18P3S, charge -4; SMILES CC(C)(COP(=O)([O-])OP(=O)([O-])OC[C@H]1O[C@@H](n2cnc3c(N)ncnc32)[C@H](O)[C@@H]1OP(=O)([O-])[O-])[C@@H](O)C(=O)NCCC(=O)NCCSC(=O)c1ccc(O)cc1
- H2O [water]: CHEBI:15377; formula H2O, charge 0; SMILES O
Right side:
- 4-hydroxybenzoate: CHEBI:17879; formula C7H5O3, charge -1; SMILES O=C([O-])c1ccc(O)cc1
- CoA [coenzyme A(4−)]: CHEBI:57287; formula C21H32N7O16P3S, charge -4; SMILES CC(C)(COP(=O)([O-])OP(=O)([O-])OC[C@H]1O[C@@H](n2cnc3c(N)ncnc32)[C@H](O)[C@@H]1OP(=O)([O-])[O-])[C@@H](O)C(=O)NCCC(=O)NCCS
- H(+) [hydron]: CHEBI:15378; formula H, charge 1; SMILES [H+]
Reaction SMILES (left to right): CC(C)(COP(=O)([O-])OP(=O)([O-])OC[C@H]1O[C@@H](N2C=NC3=C2N=CN=C3N)[C@H](O)[C@@H]1OP(=O)([O-])[O-])[C@@H](O)C(=O)NCCC(=O)NCCSC(=O)C1=CC=C(O)C=C1.[H]O[H]>>O=C([O-])C1=CC=C(O)C=C1.CC(C)(COP(=O)([O-])OP(=O)([O-])OC[C@H]1O[C@@H](N2C=NC3=C2N=CN=C3N)[C@H](O)[C@@H]1OP(=O)([O-])[O-])[C@@H](O)C(=O)NCCC(=O)NCCS.[H+]
Status: approved, chemically balanced.
Specific form of: an acyl-CoA + H2O = a carboxylate + CoA + H(+) (RHEA:70423)

Enzymes curated in Swiss-Prot (3 proteins, 3 organisms):
- Arthrobacter sp: fcbC (Q04416; experimental; PMID:12732540)
- Pseudomonas sp. (strain CBS-3): (P56653; experimental; PMID:1610806)
- Arthrobacter globiformis: fcbC (Q7BI34; by similarity)

Literature: PMID:1610806, PMID:12732540, PMID:7765837

Enzyme classification: EC 3.1.2.23, 4-hydroxybenzoyl-CoA thioesterase
Gene Ontology function: GO:0018739 4-hydroxybenzoyl-CoA thioesterase activity
Cross-references: MetaCyc 3.1.2.23-RXN; KEGG R01301
Rhea entry RHEA:11948.
